Three pathways of the unfolded protein response (UPR)
Regulation of Cytokine Production by the Unfolded Protein Response; Implications for Infection and Autoimmunity. Judith A. Smith. Front Immunol. 2018;9:422. PMC5844972, Figure 2

Three pathways of the unfolded protein response (UPR). (1) inositol requiring enzyme 1 (IRE1) pathway (left, green), a dual endonuclease and kinase, binds the chaperone binding protein (BiP) in its monomeric state. On sensing unfolded/misfolded protein IRE1 oligomerizes and auto-trans phosphorylates (red Ps). Activation of the endonuclease specifically splices 26 nucleotides out of the XBP1 mRNA, causing a frameshift mutation that removes a premature stop codon, thus enabling translation of the full length transcription factor. With increased stress, the non-specific endonuclease function cleaves endoplasmic reticulum (ER)-associated mRNAs in a process called regulated IRE1-dependent decay (RIDD). The IRE1 kinase domain associates with other signaling partners that phosphorylate Jun N-terminal kinase (JNK). ERAD, ER-associated degradation. (2) Activating transcription factor 6 (ATF6) pathway (middle, blue): ATF6 release of BiP uncovers a Golgi localization signal (GLS) enabling translocation to the Golgi. There it is cleaved by Site-1 and Site-2 proteases (scissors), liberating the ATF6 transcription factor. (3) Protein kinase R like endoplasmic reticulum kinase (PERK) pathway (right, pink): in the presence of phosphorylated protein, PERK also oligomerizes and transphosphorylates, activating its kinase activity. PERK in turn phosphorylates eIF2α, resulting in transient global translational inhibition apart from a few specific mRNAs such as ATF4. ATF4 promotes transcription of the apoptosis-inducing transcription factor C/EBP homologous protein (CHOP). Cellular processes altered by the UPR pathways and key gene targets that are UPR components are in boxes.

Candidate Homo sapiens genes, from OCR of the figure and alias matching: ATF6, GLS, XBP1, ATF4
